Drug group: Chlortetracycline
KEGG drug group DG00007

Class:
Antibacterial
DG01197  Tetracycline antibiotic

Members:
D07689  Chlortetracycline (INN)
D02255  Chlortetracycline hydrochloride (JAN/USP)
D03477  Chlortetracycline bisulfate (USP)

Comment:
ATC code: A01AB21 D06AA02 J01AA03 S01AA02
